One subsystem of Published model iRS605_fixed, a genome-scale metabolic model of an organism that the file does not name: 1 reaction.
The model file names no subsystems; reactions are grouped by the subsystem or pathway that their identifiers have in BiGG, VMH, KEGG or MetaCyc, so a group may be only a fragment of its pathway.

1. phosphoribosylaminoimidazole carboxylase (ATP-dependent)
   5-amino-1-(5-phospho-D-ribosyl)imidazole + ATP + CO2 + H2O → 5-amino-1-(5-phospho-D-ribosyl)imidazole-4-carboxylate + ADP + 2 H+ + Phosphate  (cytosol)

Subsystem: Purine metabolism (De novo)